Type: synthetic organic

Targets:
1. P2Y12 receptor [P2RY12] (antagonist, selective; pKi 7.6; human; PMID 19463000)
2. P2Y12 receptor [P2RY12] (antagonist, selective; pA2 9.8; human; PMID 19690189)

Ligand: PSB-0739